Proposed model is that CD146 promotes angiogenesis and mesenchymal cell migration in melanoma
The multifaceted role of CD146/MCAM in the promotion of melanoma progression. Xing Lei, et al. Cancer Cell Int. 2015;15(1):3. PMC4326486, F4

A proposed model is that CD146 promotes angiogenesis and mesenchymal cell migration in melanoma. CD146 possibly induces angiogenesis through the NF-κB p50-IL-6-VEGF signalling pathway. In addition, CD-146 induced IL-6 positively regulates the expression of Wnt5a. In response to the Wnt5a signal, the CD146/Fz3/DVL2 complex is recruited to the tail end of the cell by means of MVB or ER where it assembles actin and myosinII filaments to form the WRAMP structure, which directs tail-end membrane retraction.

Candidate Homo sapiens genes, from OCR of the figure and alias matching: WNT5A, DVL2, ATF3
